# uncharacterized protein
KEGG ortholog K06888

[Functional classification]
  KEGG Orthology (KO) > Not Included in Pathway or Brite > Poorly characterized > Function unknown

[Genes in model organisms]
  Bacillus subtilis subsp. subtilis 168: yyaL
  Mycobacterium tuberculosis H37Rv: Rv1084

[Cross-references]
  COG: COG1331
